Organism: Burkholderia multivorans (strain ATCC 17616 / 249)

Sub-pathway: O-succinyl-L-homoserine from L-homoserine
Step 1 of 1: Homoserine O-succinyltransferase, gene metXS (Bmul_3096), UniProt A9AC42, EC 2.3.1.46
  L-homoserine + succinyl-CoA = O-succinyl-L-homoserine + CoA [RHEA:22008]
  Location: Cytoplasm
  Evidence for the pathway: by sequence model

Pathway: L-methionine biosynthesis via de novo pathway (amino-acid biosynthesis) in Burkholderia multivorans (strain ATCC 17616 / 249).
